2-hydroxymuconate tautomerase (EC 5.3.2.6): catalytic mechanism

2-hydroxymuconate tautomerase is also known as 4-oxalocrotonate tautomerase (4-OT). Converts 2-hydroxymuconate to the alpha-beta-unsaturated ketone, 2-oxo-3-hexenedioate [PMID:1339435]. This enzyme forms part of a bacterial metabolic pathway that oxidatively catabolises toluene, o-xylene, 3-ethyltoluene, and 1,2,4-trimethylbenzene into intermediates of the citric acid cycle. 4-OT has only 62 residues in each chain, making it one of the smallest enzyme subunits known [PMID:12051677]. In solution, however, the enzyme forms a hexamer of six identical subunits, so the active site may be formed by amino acid residues from several subunits [PMID:8547259]. The rate of catalysis approaches the diffusion-controlled limit. The gene for the enzyme is carried by the TOL plasmid in Pseudomonas putrida, and is involved in the catabolism of aromatic carbon sources. This entry represents a group of 4-oxalocrotonate tautomerases found in Pseudomonas [PMID:1339435] and other species of bacteria and archaea.
Reference protein: 2-hydroxymuconate tautomerase, xylH (Q01468) of Pseudomonas putida (Arthrobacter siderocapsulatus)
Reaction: (2Z,4E)-2-hydroxymuconate(2-) (CHEBI:28080) => (3E)-2-oxohex-3-enedioate (CHEBI:64908)

Mechanism proposal 1 (rating 3 of 3): The N-terminal proline, is thought to act as a catalytic base (the only known enzyme for which this is the case). Arg39 and Arg11 are thought to stabilise the binding of the carboxylate groups on the substrate and Arg39 may also play a role in altering the pKa of Pro1.
Step 1. The N-terminal proline deprotonates the CH2 of the substrate, initiating double bond rearrangement and forming the enol form of the substrate.
Step 2. The oxyanion collapses back, initiating double bond rearrangement, and the terminal double bond then accepts a proton from the N-terminal proline.
Chemical components: intermediate terminated, overall product formed, native state of enzyme regenerated, assisted keto-enol tautomerisation, overall reactant used, intermediate formation, proton transfer
References: The Structural Basis for the Perturbed pKaof the Catalytic Base in 4-Oxalocrotonate Tautomerase: Kinetic and Structural Effects of Mutations of Phe-50† (PMID:11329265); Kinetic, Stereochemical, and Structural Effects of Mutations of the Active Site Arginine Residues in 4-Oxalocrotonate Tautomerase† (PMID:10493802); Crystal Structure of 4-Oxalocrotonate Tautomerase Inactivated by 2-Oxo-3-pentynoate at 2.4 Å Resolution: Analysis and Implications for the Mechanism of Inactivation and Catalysis†,‡ (PMID:9778344); Catalytic Role of the Amino-Terminal Proline in 4-Oxalocrotonate Tautomerase: Affinity Labeling and Heteronuclear NMR Studies† (PMID:8547260); Quantum chemical modeling of enzymatic reactions: The case of 4-oxalocrotonate tautomerase (PMID:17904194); Critical Role of Substrate Conformational Change in the Proton Transfer Process Catalyzed by 4-Oxalocrotonate Tautomerase (PMID:19199636); Substrate Orientation in 4-Oxalocrotonate Tautomerase and Its Effect on QM/MM Energy Profiles (PMID:17567166); Understanding the Enzymatic Activity of 4-Oxalocrotonate Tautomerase and Its Mutant Analogues: A Computational Study (PMID:17004838); Half-of-the-Sites Binding of Reactive Intermediates and Their Analogues to 4-Oxalocrotonate Tautomerase and Induced Structural Asymmetry of the Enzyme† (PMID:15909987); The Protein Backbone Makes Important Contributions to 4-Oxalocrotonate Tautomerase Enzyme Catalysis: Understanding from Theory and Experiment† (PMID:15170325); Ab Initio QM/MM Study Shows There Is No General Acid in the Reaction Catalyzed by 4-Oxalocrotonate Tautomerase (PMID:12926963); Catalytic Mechanism of 4-Oxalocrotonate Tautomerase: Significances of Protein–Protein Interactions on Proton Transfer Pathways (PMID:22417185); Docking of 4-oxalocrotonate tautomerase substrates: Implications for the catalytic mechanism (PMID:10397792); Using mutability landscapes of a promiscuous tautomerase to guide the engineering of enantioselective Michaelases (PMID:26952338); 4-Oxalocrotonate tautomerase, an enzyme composed of 62 amino acid residues per monomer. (PMID:1339435); The 4-oxalocrotonate tautomerase family of enzymes: how nature makes new enzymes using a β–α–β structural motif (PMID:12051677); Enzymatic Ketonization of 2-Hydroxymuconate: Specificity and Mechanism Investigated by the Crystal Structures of Two Isomerases† (PMID:8547259); Kinetic and Stereochemical Analysis of YwhB, a 4-Oxalocrotonate Tautomerase Homologue inBacillus subtilis: Mechanistic Implications for the YwhB- and 4-Oxalocrotonate Tautomerase-Catalyzed Reactions† (PMID:17902707); Uncovering the Protocatechuate 2,3-Cleavage Pathway Genes (PMID:19717587); Identification and characterization of new family members in the tautomerase superfamily: Analysis and implications (PMID:25219626); Structural and kinetic characterization of two 4-oxalocrotonate tautomerases in Methylibium petroleiphilum strain PM1 (PMID:23831510)

Catalytic residues:
- Arg40 (Arg39 in PDB 1bjp chain B, CATH 3.30.429.10): electrostatic stabiliser, hydrogen bond donor
- Arg62 (Arg61 in PDB 1bjp chain B, CATH 3.30.429.10): electrostatic stabiliser
- Phe51 (Phe50 in PDB 1bjp chain B, CATH 3.30.429.10): activator, polar/non-polar interaction
- Pro2 (Pro1 in PDB 1bjp chain A, CATH 3.30.429.10), N-term: hydrogen bond acceptor, hydrogen bond donor, polar/non-polar interaction, proton acceptor, proton donor
